Regulon: ykkC-yxkD regulon
Species: Clostridium beijerincki NCIMB 8052
Database: RegPrecise 3
Biological process: Multidrug resistance
Regulator family: RF00442
Regulog: ykkC-yxkD - Clostridiaceae
Regulator type: RNA regulatory element
Size: 3 genes in 1 operons
Method: comparative genomics reconstruction; positions are relative to the first gene's start codon

Regulated operons:
Operon COG3382-COG731-ykkD
  Element: TATTTAAGTTTTCTA... at -155 (score 82)
  COG3382 (Cbei_3447): Solo B3/4 domain (OB-fold DNA/RNA-binding) of Phe-aaRS-beta
  COG731 (Cbei_3446): Putative Fe-S oxidoreductase
  ykkD (Cbei_3445): Quaternary ammonium compound-resistance protein sugE
